Organism: Mus musculus
Source: miRTarBase
Content: experimentally tested microRNA to target interactions; genes are those of the organism named

Repressed targets with strong evidence (5):
- Hmga2 (high mobility group AT-hook 2): Luciferase reporter assay, Western blotting, qRT-PCR, Immunofluorescence (site UUGGUGUGUUGGAUGAUGGAGU); PMID 35927640
- Nr2e1 (nuclear receptor subfamily 2, group E, member 1): Reporter assay;Western blot;qRT-PCR; PMID 20133835
- Bsg (basigin): Luciferase reporter assay, Western blot (site TGACCCCAGGCCAGCGTCTACCTCC); Luciferase reporter assay, Western blot, Other, Sequencing; PMID 21087605, 19536157
- Acvr1b (activin A receptor, type 1B): Luciferase reporter assay, qRT-PCR, Western blot; PMID 23152446
- Mtpn (myotrophin): GFP reporter assay, Luciferase reporter assay, Western blot, Reporter assay;Other; PMID 15806104

Tested and not found to be a functional target (2):
- Actg1 (actin, gamma, cytoplasmic 1): Reporter assay; PMID 15131085
- Rpia (ribose 5-phosphate isomerase A): Reporter assay; PMID 15131085

Weak evidence from HITS-CLIP, PMID 21258322 (9):
- Ifnar1 (interferon (alpha and beta) receptor 1)
- Apc2 (APC regulator of WNT signaling pathway 2)
- Cts8 (cathepsin 8)
- Gnl3l (guanine nucleotide binding protein nucleolar 3 like)
- Nup214 (nucleoporin 214)
- Atp2b2 (ATPase, Ca++ transporting, plasma membrane 2)
- Armc2 (armadillo repeat containing 2)
- Zfp444 (zinc finger protein 444)
- Tnfrsf26 (tumor necrosis factor receptor superfamily, member 26)

Weak evidence from HITS-CLIP, PMID 23142080 (1):
Meis2

Weak evidence from HITS-CLIP, PMID 23597149 (3):
- Mup11 (major urinary protein 11)
- Mup17 (major urinary protein 17)
- Nf2 (neurofibromin 2)

Weak evidence from HITS-CLIP, PMID 25083871 (3):
- Fbxl14 (F-box and leucine-rich repeat protein 14)
- Lins1 (lines homolog 1)
- Msi2 (musashi RNA-binding protein 2)

microRNA: mmu-let-7b-5p
